EC 3.5.2.2: dihydropyrimidinase (BRENDA) (part 1 of 6)
Reaction: 5,6-dihydrouracil + H2O = 3-ureidopropanoate
Class: Hydrolases > Acting on carbon-nitrogen bonds, other than peptide bonds > In cyclic amides
Synonyms: D-hydantoinase, hydantoinase, microbial hydantoinase, hydantoin peptidase, hydropyrimidine hydrase, pyrimidine hydrase, DHPase, 4,5-dihydropyrimidine amidohydrolase, dihydropyrimidine dehydrogenase, DHP, Dihydropyrimidinase, D-HYD, L-hydantoinase, L-Hyd, CRMP, DHP-1, DHP-2, hyuH, bar9HYD, bsHYD, aaHYD, thHYD, bpHYD, D-hydantionase, dihydropyrimidine amidohydrolase, SmelDhp, P479, HDT, HYD, PydB, PYD2, DHTase, D-hydantoin-hydrolyzing enzyme, D-PfHYD, dihydropyrimidase/hydantoinase, dht, PA0441, PaDHPase, D-CpHPG
BRENDA pathways: alanine metabolism; pyrimidine metabolism
KEGG pathways: Drug metabolism - other enzymes; Pantothenate and CoA biosynthesis; Pyrimidine metabolism; beta-Alanine metabolism
MetaCyc pathways: thymine degradation; uracil degradation I (reductive)

Kim, G.J.; Kim, H.S. Optimization of the enzymatic synthesis of D-p-hydroxyphenylglycine from DL-5-substituted hydantoin using D-hydantoinase and N-carbamoylase (1995), Enzyme Microb. Technol., 17, 63-67.
Organisms: Agrobacterium sp., Agrobacterium sp. IP-I 671, Agrobacterium tumefaciens, Agrobacterium sp. 1-671
Natural substrates and products: hydantoin + H2O -> N-carbamoyl glycine [Agrobacterium tumefaciens, Agrobacterium sp., Agrobacterium sp. IP-I 671, Agrobacterium sp. 1-671]
Substrates and products: 5,6-dihydrouracil + H2O -> 3-ureidopropionate [Agrobacterium tumefaciens, Agrobacterium sp., Agrobacterium sp. IP-I 671, Agrobacterium sp. 1-671]; DL-5-(p-hydroxyphenyl)hydantoin + H2O -> N-carbamoyl-p-hydroxyphenylglycine [Agrobacterium sp., Agrobacterium sp. IP-I 671, Agrobacterium sp. 1-671]
KM: 1.28 mM for hydantoin [Agrobacterium sp.]
Specific activity: 11.3 µmol/min/mg [Agrobacterium sp.]
pH optimum: 9 [Agrobacterium sp.]
Temperature optimum: 60 °C [Agrobacterium sp.]
Thermal stability: 50 °C (highly denatured at temperatures above) [Agrobacterium sp.]
Purification: partially [Agrobacterium sp.]
Application: medicine (D-amino acids for preparation of beta-lactam antibiotics like semisynthetic penicillins and cephalosporins such as ampicillin, amoxicillin and cefadroxyl, peptide hormones and pesticides) [Agrobacterium sp.]; medicine (development of the enzymatic process for production of D-p-hydroxyphenylglycine from DL-5-hydroxyphenylhydantoin, new drugs based on p-hydroxyphenylglycine like aspoxicillin, cefbuperazine and cepyramide expected to be marketed in near future) [Agrobacterium sp.]

Traut, T.W.; Loechel, S. Pyrimidine catabolism: individual characterization of the three sequential enzymes with a new assay (1984), Biochemistry, 23, 2533-2539.
Organisms: Bos taurus, Canis lupus familiaris, Cavia porcellus, Escherichia coli, Euglena gracilis, Mus musculus, Oryctolagus cuniculus, Rattus norvegicus
Protein: calf [Bos taurus]; dog [Canis lupus familiaris]; guinea-pig [Cavia porcellus]; mouse [Mus musculus]; rabbit [Oryctolagus cuniculus]; rat [Rattus norvegicus]
Natural substrates and products: 5,6-dihydrouracil + H2O -> 3-ureidopropionate [Cavia porcellus, Mus musculus, Escherichia coli, Bos taurus, Oryctolagus cuniculus, Euglena gracilis, Canis lupus familiaris]; hydantoin + H2O -> N-carbamoyl glycine [Cavia porcellus, Mus musculus, Escherichia coli, Rattus norvegicus, Bos taurus, Oryctolagus cuniculus, Euglena gracilis, Canis lupus familiaris]
Substrates and products: 5,6-dihydrouracil + H2O -> 3-ureidopropionate [Rattus norvegicus]; 5-fluoro-5,6-dihydrouracil + H2O -> ? (less effective substrate) [Rattus norvegicus]
KM: 0.011 mM for 5,6-dihydrouracil [Rattus norvegicus]; 117 mM for 5,6-dihydrouracil [Bos taurus]
Localisation: cytosol [Rattus norvegicus, Bos taurus]
Source tissue: hepatoma cell [Rattus norvegicus]; kidney [Cavia porcellus, Mus musculus, Rattus norvegicus, Bos taurus, Oryctolagus cuniculus, Canis lupus familiaris]; liver [Cavia porcellus, Mus musculus, Rattus norvegicus, Bos taurus, Oryctolagus cuniculus, Canis lupus familiaris]
Subunits: tetramer [Rattus norvegicus, Bos taurus]
Molecular weight: 140000 Da [Bos taurus]; 226000 Da [Bos taurus]; 226000 Da (gel filtration) [Rattus norvegicus]; 266000 Da [Rattus norvegicus]
Storage: -70°C, no loss of activity for several months [Rattus norvegicus]; 4°C, less than 20% activity lost after 2-3 days [Rattus norvegicus]

Jacob, E.; Henco, K.; Marcinowski, S.; Schenk, G. Cloning and sequencing of D-hydantoinase genes from thermophilic microorganisms, and transformation of mesophilic microorganisms with them (1988), Biochem. Genet., 108, 195.
Organisms: Thermus sp.
Protein: thermophilic bacterial strains, CBS 303.80 and CBS363.80, asporogenic gram-negative
Natural substrates and products: 5,6-dihydrothymine + H2O -> ?; 5,6-dihydrouracil + H2O <=> 3-ureidopropionate; hydantoin + H2O -> N-carbamoyl glycine
Substrates and products: hydantoin + H2O -> hydantoic acid
Cloning: D-hydantoinase genes cloned and sequenced, Escherichia coli transformed with cosmid vectors, D-hydantoinase expressed and identified; expressed in Escherichia coli BL21

Morin, A.; Hummel, W.; Kula, M.R. Enrichment and selection of hydantoinase-producing micro-organisms (1987), J. Gen. Microbiol., 133, 1201-1207.
Organisms: Pseudomonas fluorescens
Protein: strain DSM 84
Natural substrates and products: 5,6-dihydrouracil + H2O -> 3-ureidopropionate; hydantoin + H2O -> N-carbamoyl glycine
Substrates and products: dihydropyrimidine + H2O -> N-carbamoyl amino acid; DL-5-isopropylhydantoin + H2O -> N-carbamoyl-D-valine
Application: nutrition (useful for production of D-amino acids, microbial hydantoinases used industrially to produce N-carbamoyl-D-hydroxyphenylglycine)

Nishida, Y.; Nakamichi, K.; Nabe, K.; Tosa, T. Enzymatic production of L-tryptophan from DL-5-indolylmethylhydantoin by Flavobacterium sp. (1987), Enzyme Microb. Technol., 9, 721-725.
Organisms: Flavobacterium sp.
Protein: I-3, FERM-P no. 6901, facultively anaerobic, non-spore forming, gram-negative, motile with peritrichous flagella
Natural substrates and products: hydantoin + H2O -> N-carbamoyl glycine
Substrates and products: 5,6-dihydrouracil + H2O -> 3-ureidopropionate; DL-5-(2-carboxyethyl)hydantoin + H2O -> L-glutamic acid (product: exclusively L-form); DL-5-indolylmethylhydantoin + H2O -> L-tryptophan; DL-5-isopropylhydantoin + H2O -> N-carbamoyl-D-valine (only D-isomer hydrolyzed); DL-5-phenylhydantoin + H2O -> N-carbamoyl-D-phenylglycine; N-carbamoyl-L-tryptophan + H2O -> L-tryptophan + ? (N-carbamoyl-D-tryptophan is no substrate)
pH optimum: 10
Temperature optimum: 28 °C
Application: nutrition (no degradative activity for L-tryptophan, method for L-tryptophan production is very promising as a commercial process)

Lee, M.L.; Pettigrew, W.W.; Sander, E.G.; Nowak, T. Bovine liver dihydropyrimidine amidohydrolase: pH dependencies of the steady-state kinetic and proton relaxation rate properties of the Mn(II)-containing enzyme (1987), Arch. Biochem. Biophys., 259, 597-604.
Organisms: Bos taurus
Protein: bovine
Natural substrates and products: 5,6-dihydrouracil + H2O <=> 3-ureidopropionate; hydantoin + H2O -> N-carbamoyl glycine
Substrates and products: 5-bromo-5,6-dihydrouracil + H2O <=> ?
Metals and ions: Zn2+ (essential, metalloenzyme)
Specific activity: 13-18 µmol/min/mg
Source tissue: kidney; liver
Subunits: tetramer
Molecular weight: 226000 Da
Names used: DHPase

Morin, A.; Hummel, W.; Schutte, H.; Kula, M.R. Characterization of hydantoinase from Pseudomonas fluorescens strain DSM 84 (1986), Biotechnol. Appl. Biochem., 8, 564-574.
Organisms: Pseudomonas fluorescens, Pseudomonas putida
Protein: strain DSM 84 [Pseudomonas fluorescens]
Natural substrates and products: 5,6-dihydrouracil + H2O -> 3-ureidopropionate [Pseudomonas fluorescens, Pseudomonas putida]; hydantoin + H2O -> N-carbamoyl glycine [Pseudomonas fluorescens, Pseudomonas putida]
Substrates and products: 5-(p-hydroxybenzyl)hydantoin + H2O -> ? [Pseudomonas fluorescens, Pseudomonas putida]; DL-5-(2-methylthioethyl)-hydantoin + H2O -> N-carbamoyl-D-methionine [Pseudomonas fluorescens, Pseudomonas putida]; DL-5-benzylhydantoin + H2O -> ? [Pseudomonas putida]; DL-5-benzylhydantoin + H2O -> ? (poorly hydrolyzed) [Pseudomonas fluorescens]; DL-5-indolylmethylhydantoin + H2O -> L-tryptophan [Pseudomonas fluorescens]; DL-5-isopropylhydantoin + H2O -> N-carbamoyl-D-valine [Pseudomonas fluorescens]; hydantoin + H2O -> hydantoic acid (poorly hydrolyzed) [Pseudomonas fluorescens]
Metals and ions: Fe2+ [Pseudomonas putida]; Fe2+ (needs ferrous ions for activity or reactivation, pure enzyme up to 5 times more active in presence of Fe2+) [Pseudomonas fluorescens]
Inhibitors (-): 2,2'-dipyridyl [Pseudomonas fluorescens, Pseudomonas putida]; 8-hydroxyquinoline [Pseudomonas fluorescens, Pseudomonas putida]; Cu2+ [Pseudomonas fluorescens, Pseudomonas putida]; p-hydroxymercuribenzoate [Pseudomonas fluorescens, Pseudomonas putida]
KM: 11 mM for 5,6-dihydrouracil [Pseudomonas fluorescens]; 34 mM for 5-isopropylhydantoin [Pseudomonas fluorescens]
Specific activity: 0.44 µmol/min/mg [Pseudomonas fluorescens]
Subunits: tetramer (4 * 60000, SDS-PAGE) [Pseudomonas fluorescens]
Molecular weight: 60000 Da (4 * 60000, SDS-PAGE) [Pseudomonas fluorescens]; 230000 Da (gel filtration) [Pseudomonas fluorescens]
pH optimum: 9 (dihydrouracil as substrate) [Pseudomonas fluorescens]
pH range: 6-9.5 [Pseudomonas fluorescens]
Temperature optimum: 55 °C [Pseudomonas fluorescens, Pseudomonas putida]
Temperature range: 30-65 °C [Pseudomonas fluorescens]
pH stability: 5.5-8.5 [Pseudomonas putida]; 5.5-8.5 (most stable in this range, more stable at alkaline pH than at acid pH) [Pseudomonas fluorescens]; 6-9.5 (enzyme inactivated at pH 3.5-4 and above pH 10.5) [Pseudomonas fluorescens]
Thermal stability: 40 °C (stable at temperatures up to, starts to lose significant activity at 50°C, remaining activity at 55°C less than 25%, heat treatment in presence of substrate stabilizes enzyme at temperatures in excess of 40°C) [Pseudomonas fluorescens]
Stability: fairly stable during storage in appropriate buffers [Pseudomonas fluorescens]
Application: nutrition [Pseudomonas putida]; nutrition (useful for production of D-amino acids, microbial hydantoinases used industrially to produce N-carbamoyl-D-hydroxyphenylglycine) [Pseudomonas fluorescens, Pseudomonas putida]

Morin, A.; Hummel, W.; Kula, M.R. Production of hydantoinase from Pseudomonas fluorescens strain DSM 84 (1986), Appl. Microbiol. Biotechnol., 25, 91-96.
Organisms: Agrobacterium rhizogenes, Agrobacterium rhizogenes DSM 30148, Agrobacterium rubi, Agrobacterium rubi DSM 30149, Agrobacterium sp., Agrobacterium sp. DSM 30201, Agrobacterium tumefaciens, Agrobacterium tumefaciens DSM 30147, Agrobacterium tumefaciens DSM 30150, Pseudomonas fluorescens, Pseudomonas putida
Protein: and strains DSM 30199, DSM 30200 [Agrobacterium rhizogenes, Agrobacterium rhizogenes DSM 30148]; and strains DSM 30149, DSM 30155 [Agrobacterium rubi, Agrobacterium rubi DSM 30149]; and strain DSM 30203 [Agrobacterium sp., Agrobacterium sp. DSM 30201]; and strains DSM 30199, NRRL B-11291; and strains DSM 30150, DSM 30205, DSM 30206, DSM 30207 [Agrobacterium tumefaciens]; and strains DSM 30199, NRRL B-11291 [Agrobacterium tumefaciens DSM 30147]; and strains DSM 30150, DSM 30205, DSM 30206, DSM 30207 [Agrobacterium tumefaciens DSM 30150]; strain DSM 84 [Pseudomonas fluorescens]; formerly classified as P. striata [Pseudomonas putida]
Natural substrates and products: 5,6-dihydrouracil + H2O -> 3-ureidopropionate [Pseudomonas fluorescens, Pseudomonas putida, Agrobacterium rhizogenes, Agrobacterium tumefaciens, Agrobacterium rubi, Agrobacterium tumefaciens DSM 30147, Agrobacterium rubi DSM 30149, Agrobacterium rhizogenes DSM 30148, Agrobacterium tumefaciens DSM 30150]; hydantoin + H2O -> N-carbamoyl glycine [Pseudomonas fluorescens, Pseudomonas putida, Agrobacterium rhizogenes, Agrobacterium tumefaciens, Agrobacterium sp., Agrobacterium rubi, Agrobacterium tumefaciens DSM 30147, Agrobacterium rubi DSM 30149, Agrobacterium rhizogenes DSM 30148, Agrobacterium tumefaciens DSM 30150, Agrobacterium sp. DSM 30201]
Substrates and products: 5,6-dihydrouracil + H2O -> 3-ureidopropionate [Agrobacterium sp., Agrobacterium sp. DSM 30201]; 5-(p-hydroxybenzyl)hydantoin + H2O -> ? [Pseudomonas fluorescens]; DL-5-(2-methylthioethyl)-hydantoin + H2O -> N-carbamoyl-D-methionine [Pseudomonas putida, Agrobacterium tumefaciens, Agrobacterium sp., Agrobacterium tumefaciens DSM 30147, Agrobacterium tumefaciens DSM 30150, Agrobacterium sp. DSM 30201]; DL-5-(2-methylthioethyl)-hydantoin + H2O -> N-carbamoyl-D-methionine (product: steric configuration D) [Pseudomonas fluorescens]; DL-5-isopropylhydantoin + H2O -> N-carbamoyl-D-valine [Pseudomonas fluorescens, Agrobacterium tumefaciens, Agrobacterium sp., Agrobacterium tumefaciens DSM 30147, Agrobacterium tumefaciens DSM 30150, Agrobacterium sp. DSM 30201]
Inhibitors (-): D-glucose [Pseudomonas putida]
Specific activity: 0.005 µmol/min/mg (strain 30207, isopropylhydantoin as substrate) [Agrobacterium tumefaciens]; 0.006 µmol/min/mg (strain 30201, isopropylhydantoin as substrate) [Agrobacterium sp.]; 0.007 µmol/min/mg (strain 30205, isopropylhydantoin as substrate) [Agrobacterium tumefaciens]; 0.009 µmol/min/mg (strain 30199, isopropylhydantoin as substrate) [Agrobacterium tumefaciens]; 0.01 µmol/min/mg (strain 50106, isopropylhydantoin as substrate) [Pseudomonas fluorescens]; 0.011 µmol/min/mg (strain 2005, isopropylhydantoin as substrate) [Pseudomonas fluorescens]; 0.013 µmol/min/mg (strain 30150, isopropylhydantoin as substrate) [Agrobacterium tumefaciens]; 0.014 µmol/min/mg (strain 50106, incubated with hydantoin, isopropylhydantoin as substrate) [Pseudomonas fluorescens]; 0.014 µmol/min/mg (strain 50108, isopropylhydantoin as substrate) [Pseudomonas fluorescens]; 0.015 µmol/min/mg (strain 50090, incubated with hydantoin, isopropylhydantoin as substrate) [Pseudomonas fluorescens]; 0.016 µmol/min/mg (strain 11291, isopropylhydantoin as substrate) [Agrobacterium tumefaciens]; 0.016 µmol/min/mg (strain 50090, isopropylhydantoin as substrate) [Pseudomonas fluorescens]; 0.019 µmol/min/mg (strain 50154, isopropylhydantoin as substrate) [Pseudomonas fluorescens]; 0.021 µmol/min/mg (strain 30204, isopropylhydantoin as substrate) [Agrobacterium tumefaciens]; 0.022 µmol/min/mg (strain 2005, isopropylhydantoin as substrate) [Pseudomonas fluorescens]; 0.023 µmol/min/mg (strain 30147, isopropylhydantoin as substrate) [Agrobacterium tumefaciens]; 0.033 µmol/min/mg (strain 50108, isopropylhydantoin as substrate) [Pseudomonas fluorescens]; 0.033 µmol/min/mg (strain 30201, dihydrouracil as substrate) [Agrobacterium sp.]; 0.034 µmol/min/mg (strain 291, isopropylhydantoin as substrate) [Pseudomonas putida]; 0.038 µmol/min/mg (strain 84, isopropylhydantoin as substrate) [Pseudomonas fluorescens]; 0.049 µmol/min/mg (strain 549, isopropylhydantoin as substrate) [Pseudomonas putida]; 0.051 µmol/min/mg (strain 291, incubated with hydantoin, isopropylhydantoin as substrate) [Pseudomonas putida]; 0.059 µmol/min/mg (strain 11291, dihydrouracil as substrate) [Agrobacterium tumefaciens]; 0.094 µmol/min/mg (strain 11291, incubated with hydantoin) [Agrobacterium tumefaciens]; 0.112 µmol/min/mg (strain 30205, dihydrouracil as substrate) [Agrobacterium tumefaciens]; 0.127 µmol/min/mg (strain 549, incubated with hydantoin, isopropylhydantoin as substrate) [Pseudomonas putida]; 0.128 µmol/min/mg (strain 30150, dihydrouracil as substrate) [Agrobacterium tumefaciens]; 0.15 µmol/min/mg (strain 2005, dihydrouracil as substrate) [Pseudomonas fluorescens]; 0.185 µmol/min/mg (strain 84, incubated with hydantoin, isopropylhydantoin as substrate) [Pseudomonas fluorescens]; 0.19 µmol/min/mg (strain 50154, dihydrouracil as substrate) [Pseudomonas fluorescens]; 0.193 µmol/min/mg (strain 30204, dihydrouracil as substrate) [Agrobacterium tumefaciens]; 0.194 µmol/min/mg (strain 50090, dihydrouracil as substrate) [Pseudomonas fluorescens]; 0.212 µmol/min/mg (strain 30147, dihydrouracil as substrate) [Agrobacterium tumefaciens]; 0.299 µmol/min/mg (strain 30155, dihydrouracil as substrate) [Agrobacterium rubi]; 0.31 µmol/min/mg (strain 50106, dihydrouracil as substrate) [Pseudomonas fluorescens]; 0.317 µmol/min/mg (strain 30208, dihydrouracil as substrate) [Agrobacterium tumefaciens]; 0.425 µmol/min/mg (strain 30207, dihydrouracil as substrate) [Agrobacterium tumefaciens]; 0.5 µmol/min/mg (strain 291, dihydrouracil as substrate) [Pseudomonas putida]; 0.53 µmol/min/mg (strain 50108, dihydrouracil as substrate) [Pseudomonas fluorescens]; 0.562 µmol/min/mg (strain 30206, dihydrouracil as substrate) [Agrobacterium tumefaciens]; 0.62 µmol/min/mg (strain 2005, incubated with hydantoin, dihydrouracil as substrate) [Pseudomonas fluorescens]; 0.73 µmol/min/mg (strain 549, incubated with hydantoin, dihydrouracil as substrate) [Pseudomonas putida]; 0.78 µmol/min/mg (dihydrouracil as substrate) [Pseudomonas fluorescens]
Specific activity: 0.81 µmol/min/mg (strain 50154, incubated with hydantoin, dihydrouracil as substrate) [Pseudomonas fluorescens]; 0.98 µmol/min/mg (strain 50108, incubated with hydantoin, dihydrouracil as substrate) [Pseudomonas fluorescens]; 1.11 µmol/min/mg (strain 50106, incubated with hydantoin, dihydrouracil as substrate) [Pseudomonas fluorescens]; 1.14 µmol/min/mg (strain 30155, dihydrouracil as substrate) [Agrobacterium rubi]; 1.2 µmol/min/mg (strain 549, dihydrouracil as substrate) [Pseudomonas putida]; 1.4 µmol/min/mg (strain 50090, incubated with hydantoin, dihydrouracil as substrate) [Pseudomonas fluorescens]; 1.9 µmol/min/mg (strain 549, incubated with hydantoin, dihydrouracil as substrate) [Pseudomonas putida]; 2.25 µmol/min/mg (incubated with hydantoin) [Pseudomonas fluorescens]
Temperature optimum: 27 °C [Pseudomonas fluorescens]
pH stability: 7.1-7.2 (more stable in slightly alkaline buffers) [Pseudomonas fluorescens]
Thermal stability: 40 °C (stable at temperatures up to, starts to lose significant activity at 50°C, remaining activity at 55°C less than 25%, heat treatment in presence of substrate stabilizes enzyme at temperatures in excess of 40°C) [Pseudomonas fluorescens]; 51 °C (more than 40% activity lost after 10 min) [Pseudomonas fluorescens]
Storage: 4°C, potassium phosphate buffer at pH 8 permits best enzyme recovery and assured stability of enzyme for more than 14 days [Pseudomonas fluorescens]
Names used: microbial hydantoinase [Pseudomonas fluorescens]

Morin, A.; Hummel, W.; Kula, M.R. Rapid detection of microbial hydantoinase on solid medium (1986), Biotechnol. Lett., 8, 573-576.
Organisms: Agrobacterium rhizogenes, Agrobacterium rhizogenes DSM 30148, Agrobacterium rubi, Agrobacterium rubi DSM 30149, Agrobacterium sp., Agrobacterium sp. DSM 30201, Agrobacterium tumefaciens, Agrobacterium tumefaciens DSM 30147, Agrobacterium tumefaciens DSM 30150, no activity in Agrobacterium tumefaciens, no activity in Agrobacterium tumefaciens 30204, no activity in Bacillus alcalophilus, no activity in Pseudomonas putida, no activity in Pseudomonas putida DSM 1693, no activity in Pseudomonas putida DSM 549, Pseudomonas putida, Pseudomonas fluorescens
Protein: and strains DSM 30199, DSM 30200 [Agrobacterium rhizogenes, Agrobacterium rhizogenes DSM 30148]; and strains DSM 30149, DSM 30155 [Agrobacterium rubi, Agrobacterium rubi DSM 30149]; and strain DSM 30203 [Agrobacterium sp., Agrobacterium sp. DSM 30201]; and strains DSM 30199, NRRL B-11291; and strains DSM 30150, DSM 30205, DSM 30206, DSM 30207 [Agrobacterium tumefaciens]; and strains DSM 30199, NRRL B-11291 [Agrobacterium tumefaciens DSM 30147]; and strains DSM 30150, DSM 30205, DSM 30206, DSM 30207 [Agrobacterium tumefaciens DSM 30150]; strain DSM 84 [Pseudomonas fluorescens]
Natural substrates and products: 5,6-dihydrouracil + H2O -> 3-ureidopropionate [Pseudomonas fluorescens, Pseudomonas putida, Agrobacterium rhizogenes, Agrobacterium tumefaciens, Agrobacterium rubi, Agrobacterium tumefaciens DSM 30147, Agrobacterium rubi DSM 30149, Agrobacterium rhizogenes DSM 30148, Agrobacterium tumefaciens DSM 30150]; hydantoin + H2O -> N-carbamoyl glycine [Pseudomonas fluorescens, Pseudomonas putida, Agrobacterium rhizogenes, Agrobacterium tumefaciens, Agrobacterium sp., Agrobacterium rubi, Agrobacterium tumefaciens DSM 30147, Agrobacterium rubi DSM 30149, Agrobacterium rhizogenes DSM 30148, Agrobacterium tumefaciens DSM 30150, Agrobacterium sp. DSM 30201]
Substrates and products: 5,6-dihydrouracil + H2O -> 3-ureidopropionate [Agrobacterium sp., Agrobacterium sp. DSM 30201]; DL-5-(2-methylthioethyl)-hydantoin + H2O -> N-carbamoyl-D-methionine [Pseudomonas fluorescens, Pseudomonas putida, Agrobacterium tumefaciens, Agrobacterium sp., Agrobacterium tumefaciens DSM 30147, Agrobacterium tumefaciens DSM 30150, Agrobacterium sp. DSM 30201]; DL-5-isopropylhydantoin + H2O -> N-carbamoyl-D-valine [Pseudomonas fluorescens, Agrobacterium tumefaciens, Agrobacterium sp., Agrobacterium tumefaciens DSM 30147, Agrobacterium tumefaciens DSM 30150, Agrobacterium sp. DSM 30201]
Names used: microbial hydantoinase [Pseudomonas fluorescens]

Lee, M.H.; Cowling, R.A.; Sander, E.G.; Pettigrew, D.W. Bovine liver dihydropyrimidine amidohydrolase: pH dependencies of inactivation by chelators and steady-state kinetic properties (1986), Arch. Biochem. Biophys., 248, 368-378.
Organisms: Bos taurus
Protein: bovine
Natural substrates and products: 5,6-dihydropyrimidine + H2O <=> beta-ureido acid; 5,6-dihydrouracil + H2O <=> 3-ureidopropionate; hydantoin + H2O -> N-carbamoyl glycine
Substrates and products: 5-bromo-5,6-dihydrouracil + H2O <=> ?; L-dihydroorotic acid is no substrate; succinimide + H2O <=> ?
Metals and ions: Zn2+ (essential, metalloenzyme)
Inhibitors (-): 2,6-dipicolinic acid; 8-Hydroxyquinoline-5-sulfonic acid; L-dihydroorotic acid (competitive inhibition); o-phenanthroline
Localisation: cytosol
Source tissue: kidney; liver
Subunits: tetramer
Molecular weight: 226000 Da

Brooks, K.P.; Jones, E.A.; Kim, B.D.; Sander, E.G. Bovine liver dihydropyrimidine amidohydrolase: Purification, properties, and characterization as a zinc metalloenzyme (1983), Arch. Biochem. Biophys., 226, 469-483.
Organisms: Bos taurus
Protein: beef
Natural substrates and products: 5,6-dihydropyrimidine + H2O <=> beta-ureido acid; 5,6-dihydrothymine + H2O <=> ?; 5,6-dihydrouracil + H2O -> 3-ureidopropionate; hydantoin + H2O -> N-carbamoyl glycine
Substrates and products: 5-bromo-5,6-dihydrouracil + H2O <=> ?; 5-iodo-5,6-dihydrouracil + H2O -> ?; beta-ureidoisobutyrate <=> dihydrothymine + H2O; D-5-methylhydantoin + H2O -> N-carbamoyl-D-alanine; DL-5-methylhydantoin -> ?; L-dihydroorotic acid is no substrate; N-carbamoyl beta-alanine + H2O <=> 5,6-dihydrouracil; succinimide + H2O -> ?
Metals and ions: Zn2+ (essential, metalloenzyme)
Inhibitors (-): 2,6-dipicolinic acid; 4-nitrobenzene sulfonamide; 8-Hydroxyquinoline-5-sulfonic acid; o-phenanthroline
KM: 0.008 mM for 5,6-dihydrouracil; 0.015 mM for Dihydrothymine; 0.015 mM for beta-ureidopropionate (0.1 mM); 0.018 mM for 5-iododihydrouracil; 0.02 mM for 5-bromodihydrouracil; 0.028 mM for beta-Ureidoisobutyrate (0.1 mM); 0.069 mM for beta-Ureidoisobutyrate (0.1-3.25 mM); 0.079 mM for beta-ureidopropionate (0.1-5 mM); 50 mM for hydantoin; 62.5 mM for 5-methylhydantoin
Specific activity: 10.1 µmol/min/mg; 10.4 µmol/min/mg
Source tissue: kidney; liver
Subunits: tetramer (4 * 56500, SDS-PAGE)
Molecular weight: 56500 Da (4 * 56500, SDS-PAGE); 226000 Da (gel filtration)
Storage: 4°C, stable in dilute Tris buffer pH 7.5 for several days with no loss of activity, purified enzyme loses up to 50% activity after 6 months

Takahashi, S. Microbial synthesis of D-amino acids from DL-5-substituted hydantoins (1983), Hakko Kogaku Kaishi, 61, 139-151.
Organisms: Actinoplanes philippinensis, Agrobacterium rhizogenes, Agrobacterium tumefaciens, Clavibacter michiganensis subsp. sepedonicus, Delftia acidovorans, Enterobacter cloacae, Gordonia rubripertincta, Mycolicibacterium smegmatis, Pseudomonas chlororaphis, Pseudomonas putida, Streptomyces albus, Streptomyces griseus, Streptomyces mitakaensis
Natural substrates and products: 5,6-dihydropyrimidine + H2O -> beta-ureido acid [Mycolicibacterium smegmatis, Enterobacter cloacae, Pseudomonas putida, Streptomyces griseus, Delftia acidovorans, Streptomyces albus, Gordonia rubripertincta, Pseudomonas chlororaphis, Clavibacter michiganensis subsp. sepedonicus, Streptomyces mitakaensis, Actinoplanes philippinensis]; 5,6-dihydrouracil + H2O -> 3-ureidopropionate [Mycolicibacterium smegmatis, Enterobacter cloacae, Pseudomonas putida, Streptomyces griseus, Delftia acidovorans, Streptomyces albus, Gordonia rubripertincta, Agrobacterium rhizogenes, Agrobacterium tumefaciens, Pseudomonas chlororaphis, Clavibacter michiganensis subsp. sepedonicus, Streptomyces mitakaensis, Actinoplanes philippinensis]; hydantoin + H2O -> N-carbamoyl glycine [Mycolicibacterium smegmatis, Enterobacter cloacae, Pseudomonas putida, Streptomyces griseus, Delftia acidovorans, Streptomyces albus, Gordonia rubripertincta, Agrobacterium rhizogenes, Agrobacterium tumefaciens, Pseudomonas chlororaphis, Clavibacter michiganensis subsp. sepedonicus, Streptomyces mitakaensis, Actinoplanes philippinensis]
Substrates and products: 5-(2-thienyl)-DL-hydantoin + H2O -> N-carbamoyl-D-2-thienylglycine [Pseudomonas putida]; DL-5-(2-methylthioethyl)-hydantoin + H2O -> N-carbamoyl-D-methionine [Mycolicibacterium smegmatis, Enterobacter cloacae, Pseudomonas putida, Streptomyces griseus, Delftia acidovorans, Streptomyces albus, Gordonia rubripertincta, Agrobacterium tumefaciens, Pseudomonas chlororaphis, Clavibacter michiganensis subsp. sepedonicus, Streptomyces mitakaensis, Actinoplanes philippinensis]; DL-5-(p-hydroxyphenyl)hydantoin + H2O -> N-carbamoyl-p-hydroxyphenylglycine [Enterobacter cloacae, Pseudomonas putida, Clavibacter michiganensis subsp. sepedonicus]; DL-5-phenylhydantoin + H2O -> N-carbamoyl-D-phenylglycine [Pseudomonas putida, Agrobacterium tumefaciens]
Inhibitors (-): 2,2'-dipyridyl [Pseudomonas putida]; o-phenanthroline [Pseudomonas putida]; p-hydroxymercuribenzoate [Pseudomonas putida]
KM: 1.7 mM for 5,6-dihydrouracil [Pseudomonas putida]; 34 mM for DL-5-(2-methylthioethyl)-hydantoin [Pseudomonas putida]; 50 mM for DL-5-phenylhydantoin [Pseudomonas putida]; 350 mM for hydantoin [Pseudomonas putida]
Molecular weight: 190000 Da (gel filtration) [Pseudomonas putida]
pH optimum: 8-8.3 (DL-5-phenylhydantoin or hydantoin as substrate) [Pseudomonas putida]; 8.3-8.5 (DL-5-(2-methylthioethyl)-hydantoin as substrate) [Pseudomonas putida]; 8.8-9 (dihydrouracil as substrate) [Pseudomonas putida]
Temperature optimum: 45 °C (DL-5-phenylhydantoin or hydantoin as substrate) [Pseudomonas putida]; 55 °C (dihydrouracil or DL-5-(2-methylthioethyl)-hydantoin as substrate) [Pseudomonas putida]
Application: nutrition [Pseudomonas putida]

Shimizu, S.; Shimada, H.; Takahashi, S.; Ohashi, T.; Tani, Y.; Yamada, H. Synthesis of N-carbamyl-D-2-thienylglycine and D-2-thienylglycine by microbial hydantoinase (1980), Agric. Biol. Chem., 44, 2233-2234.
Organisms: Pseudomonas putida
Protein: IFO 12996
Natural substrates and products: 5,6-dihydrouracil + H2O -> 3-ureidopropionate; hydantoin + H2O -> N-carbamoyl glycine
Substrates and products: 5-(2-thienyl)-DL-hydantoin + H2O -> N-carbamoyl-D-2-thienylglycine; DL-5-(p-hydroxyphenyl)hydantoin + H2O -> N-carbamoyl-p-hydroxyphenylglycine; DL-5-phenylhydantoin + H2O -> N-carbamoyl-D-phenylglycine; m-chlorophenylhydantoin + H2O -> ?; p-chlorophenylhydantoin + H2O -> ?; p-methoxyphenylhydantoin + H2O -> ?; p-methylphenylhydantoin + H2O -> ?
pH optimum: 9.5
Temperature optimum: 45 °C

Takahashi, S.; Ohashi, T.; Kii, Y.; Kumagai, H.; Yamada, H. Microbial transformation of hydantoins to N-carbamyl-D-amino acids (1979), J. Ferment. Technol., 57, 328-332.
Organisms: Clavibacter michiganensis subsp. sepedonicus, Enterobacter cloacae, Pseudomonas putida, Streptomyces griseus
Natural substrates and products: 5,6-dihydrouracil + H2O -> 3-ureidopropionate [Enterobacter cloacae, Pseudomonas putida, Streptomyces griseus, Clavibacter michiganensis subsp. sepedonicus]; hydantoin + H2O -> N-carbamoyl glycine [Enterobacter cloacae, Pseudomonas putida, Streptomyces griseus, Clavibacter michiganensis subsp. sepedonicus]
Substrates and products: DL-5-(p-hydroxyphenyl)hydantoin + H2O -> N-carbamoyl-p-hydroxyphenylglycine [Enterobacter cloacae, Pseudomonas putida, Clavibacter michiganensis subsp. sepedonicus]; m-chlorophenylhydantoin + H2O -> ? [Enterobacter cloacae, Pseudomonas putida, Clavibacter michiganensis subsp. sepedonicus]; p-chlorophenylhydantoin + H2O -> ? [Enterobacter cloacae, Pseudomonas putida, Clavibacter michiganensis subsp. sepedonicus]
Application: medicine (D-amino acids for preparation of beta-lactam antibiotics like semisynthetic penicillins and cephalosporins such as ampicillin, amoxicillin and cefadroxyl, peptide hormones and pesticides) [Pseudomonas putida]

Brooks, K.P.; Kim, B.D.; Sander, E.G. Dihydropyrimidine amidohydrolase is a zinc metalloenzyme (1979), Biochim. Biophys. Acta, 570, 213-214.
Organisms: Bos taurus
Protein: bovine
Natural substrates and products: 5,6-dihydrouracil + H2O -> 3-ureidopropionate; hydantoin + H2O -> N-carbamoyl glycine
Substrates and products: succinimide + H2O -> ?
Inhibitors (-): 2,6-dipicolinic acid
Subunits: tetramer (4 * 56500, SDS-PAGE)
Molecular weight: 56500 Da (4 * 56500, SDS-PAGE); 226000 Da (gel filtration)

Takahashi, S.; Kii, Y.; Kumagai, H.; Yamada, H. Purification, crystallization and properties of hydantoinase from Pseudomonas striata (1978), J. Ferment. Technol., 56, 492-498.
Organisms: Bos taurus, Pseudomonas putida
Protein: calf [Bos taurus]; IFO 12996 [Pseudomonas putida]
Natural substrates and products: 5,6-dihydropyrimidine + H2O <=> beta-ureido acid [Bos taurus, Pseudomonas putida]; 5,6-dihydrothymine + H2O -> ? [Bos taurus, Pseudomonas putida]; 5,6-dihydrouracil + H2O -> 3-ureidopropionate [Bos taurus, Pseudomonas putida]; hydantoin + H2O -> N-carbamoyl glycine [Bos taurus, Pseudomonas putida]
Substrates and products: 5-(p-hydroxybenzyl)hydantoin + H2O -> ? [Pseudomonas putida]; DL-5-(2-methylthioethyl)-hydantoin + H2O -> N-carbamoyl-D-methionine [Bos taurus, Pseudomonas putida]; DL-5-benzylhydantoin + H2O -> ? [Bos taurus, Pseudomonas putida]; DL-5-phenylhydantoin + H2O -> N-carbamoyl-D-phenylglycine [Bos taurus, Pseudomonas putida]; m-chlorophenylhydantoin + H2O -> ? [Pseudomonas putida]; hydantoins derived from alanine, valine, leucine, serine, phenylalanine and hydroxyphenylglycine are substrates, hydantoins derived from aspartic acid, lysine, and 5,5-disubstituted hydantoins are not hydrolyzed [Pseudomonas putida]; p-chlorophenylhydantoin + H2O -> ? [Pseudomonas putida]; p-methoxyphenylhydantoin + H2O -> ? [Pseudomonas putida]
Inhibitors (-): 2,2'-dipyridyl [Pseudomonas putida]; 8-hydroxyquinoline [Pseudomonas putida]; dimethylhydantoin (competitive inhibition) [Pseudomonas putida]; o-phenanthroline [Bos taurus, Pseudomonas putida]; p-hydroxymercuribenzoate [Pseudomonas putida]
KM: 1.7 mM for 5,6-dihydrouracil [Pseudomonas putida]; 28 mM for DL-5-(2-methylthioethyl)-hydantoin [Bos taurus, Pseudomonas putida]; 50 mM for DL-5-phenylhydantoin [Pseudomonas putida]; 280 mM for hydantoin [Pseudomonas putida]
Specific activity: 29.5 µmol/min/mg [Pseudomonas putida]; 30.3 µmol/min/mg (crystals) [Pseudomonas putida]
Source tissue: liver [Bos taurus]
Molecular weight: 190000 Da (gel filtration) [Pseudomonas putida]
pH optimum: 8-8.3 (DL-5-phenylhydantoin or hydantoin as substrate) [Pseudomonas putida]; 8.3-8.5 (DL-5-(2-methylthioethyl)-hydantoin as substrate) [Pseudomonas putida]; 8.8-9 (dihydrouracil as substrate) [Pseudomonas putida]
Temperature optimum: 45 °C (DL-5-phenylhydantoin or hydantoin as substrate) [Pseudomonas putida]; 55 °C (dihydrouracil or DL-5-(2-methylthioethyl)-hydantoin as substrate) [Pseudomonas putida]
pH stability: 6-7 (most stable in this range, more stable at alkaline than at acidic pH) [Pseudomonas putida]
Thermal stability: 60 °C (stable up to, readily loses activity above 65°C) [Pseudomonas putida]